7TM A - OGR1/GPR4
Organism: Homo sapiens
Source: HPMR, subsubclass

Members (4):
GPR132, GPR42, GPR65, GPR68